# NALCN
Type: protein
Organism: Homo sapiens
Identifier: Q8IZF0
Protein name: Sodium leak channel NALCN

Curated causal relations that act on it:
UNC80 (Protein unc-80 homolog) up-regulates the activity of NALCN by binding.
  Evidence (PMID 22196327; Homo sapiens, brain): The NALCN complex in the brain consists of NALCN, UNC80 and UNC79. UNC80 directly associates with NALCN and UNC79 forms part of the complex by its interaction with UNC80.
  Evidence (PMID 19535918; Homo sapiens, HEK-293 cell): UNC80 is a protein that is associated with the NALCN Na(+) leak cation channel, and is required for the activation of this channel by the neuropeptide substance P through GPCRs in a G-protein-independent fashion. Here, we show that UNC80 binds Src kinases and recruits Src into the channel complex.